N1a-N1b:*-P1b:C5a-C5a
KEGG reaction class RC03516 (atom-type changes at the reaction centre, the different atoms and the matched atoms)

## Substrate-product pairs
  L-Glutamine / N5-Phospho-L-glutamine

## Reactions
  ATP + L-Glutamine + H2O <=> AMP + Orthophosphate + N5-Phospho-L-glutamine (R11941)
